Candidate Homo sapiens genes, from OCR of the figure and alias matching: TFPI, TF, APC

Caption: Schematic overview of the position of action of various rebalancing agents within the coagulation cascade. The three different classes of rebalancing agents are shown in red while their respective targets are highlighted in bold: inhibitors of anti-thrombin, inhibitors of tissue pathway factor inhibitor, and inhibitors of activated protein C/protein S. Arrows indicate either activation or inhibition. APC: activated protein C; FVIII: factor VIII; FXI: factor XI; FIX: factor IX; FX: factor X; FV: factor V; TFPI: tissue factor pathway inhibitor; FVIIa: activated factor VII; TF: tissue factor
Paper: Rebalancing agents in hemophilia: knowns, unknowns, and uncertainties. Quentin Van Thillo, et al. Haematologica. 2025 Dec 01;110(12). PMC12666285, F1
Pathway figure: The position of action of various rebalancing agents within the coagulation cascade
